# Fibrinopeptide A
KEGG compound C00952

Properties
- Sequence: Ala Asp Ser Gly Glu Gly Asp Phe Leu Ala Glu Gly Gly Gly Val Arg
- Type: Peptide
- Organism: Homo sapiens

Classification
- Bioactive peptides > Cardiovascular peptides > Fibrinopeptide

Cross-references
- CAS: 25422-31-5
- PubChem: 4203
- NIKKAJI: J394.093D
